bromuconazole
Mus musculus, Comparative Toxicogenomics Database, MeSH C573694

Interactions in context:
- bromuconazole binds to and results in increased activity of NR1I2 protein (PMID 33049310)
- bromuconazole binds to and results in increased activity of PPARG protein (PMID 33049310)
